Regulon: GltC regulon
Organism: Bacillus subtilis subsp. subtilis str. 168
Source: RegPrecise 3
Regulator type: Transcription factor
Regulation mode: activator
Size: 3 genes in 2 operons
Method: comparative genomics reconstruction; positions are relative to the first gene's start codon
Biological process: Glutamate metabolism
Effector: Glutamate; 2-oxoglutarate; RocG, glutamate dehydrogenase
Regulator family: LysR
Regulator locus tag: BSU18460
Regulog: GltC - Bacillales

Regulated operons:
Operon gltA-gltB
  Sites: ATCTCATTTTGAGAT at -127 (score 5.2); ATCTAAATTATATAT at -105 (score 5.3)
  gltA (BSU18450): Glutamate synthase [NADPH] large chain (EC 1.4.1.13)
  gltB (BSU18440): Glutamate synthase [NADPH] small chain (EC 1.4.1.13)
Operon gltC
  Sites: ATATATAATTTAGAT at -56 (score 5.3); ATCTCAAAATGAGAT at -34 (score 5.2)
  gltC (BSU18460): Transcription activator of glutamate synthase, LysR family
